FAM220A: pathway-derived functional interactions
Reactome functional interaction network. Organism: Homo sapiens.

FAM220A is acted on by [expression control] CTCF.